Relations of Homo sapiens MIR1915HG in Comparative Toxicogenomics Database, through Pathway Commons
This database curates links between chemicals and genes. Its gene-to-gene pairs are inferred by rule, often only because both genes are linked to the same chemical, so the cited papers may not show a direct effect.

MIR1915HG has its expression controlled by INS [PMID 28628672]; NOG [PMID 27188386].
MIR1915HG is affected by 17beta-hydroxy-5alpha-androstan-3-one [PMID 29581250]; 3,4-dichloroaniline [PMID 24172598]; 3-isobutyl-1-methyl-7H-xanthine [PMID 28628672]; Arsenic [PMID 25304211]; N(alpha)-methyl-L-tryptophan [PMID 31054353]; N-methyl-4-phenylpyridinium [PMID 24810058]; Resveratrol [PMID 23557933]; acrylamide [PMID 32763439]; aflatoxin B1 [PMID 22100608]; benzo[a]pyrene [PMID 26238291, 27901495, 32234424]; bisphenol A [PMID 28628672, 31601247]; carbamazepine [PMID 25979313]; cyclosporin A [PMID 20106945, 25562108]; dexamethasone [PMID 28628672]; diuron [PMID 24172598]; dorsomorphin [PMID 27188386]; entinostat [PMID 26272509, 27188386]; fulvestrant [PMID 31601247]; indometacin [PMID 28628672]; leflunomide [PMID 28988120]; quercetin [PMID 21632981]; silicon dioxide [PMID 25895662]; triclosan [PMID 30510588]; tris(2-butoxyethyl) phosphate [PMID 29024780]; urethane [PMID 28818685].
MIR1915HG is affected by valproic acid [PMID 23179753, 25979313, 27188386].